# qorA

Organism: Escherichia coli K-12 MG1655
Source: RegulonDB 14.5
Location: 4263248-4264231, reverse strand
Promoter sequences: the transcription start is the capital letter

Genes in order:
1. qorA (b4051): putative quinone oxidoreductase 1

Transcription units:
- qorA, from promoter qorAp, start -73 from qorA, sequence gcgttcgcggggttcagcctgctgtttgttgaagggtttatttcctgccatagtgaatggAgttaccgagataaagaatgg; activated by ppGpp. Weak evidence.
